Left side:
- an N(3)-methyl-2'-deoxycytidine in single-stranded DNA: GENERIC:17894; reactive part 3-methyl dCMP residue (CHEBI:139075)
- 2-oxoglutarate [2-oxoglutarate(2−)]: CHEBI:16810; formula C5H4O5, charge -2; SMILES O=C([O-])CCC(=O)C(=O)[O-]
- O2 [dioxygen]: CHEBI:15379; formula O2, charge 0; SMILES O=O
Right side:
- a 2'-deoxycytidine in single-stranded DNA: GENERIC:12846; reactive part dCMP residue (CHEBI:85452)
- formaldehyde: CHEBI:16842; formula CH2O, charge 0; SMILES C=O
- succinate [succinate(2−)]: CHEBI:30031; formula C4H4O4, charge -2; SMILES O=C([O-])CCC(=O)[O-]
- CO2 [carbon dioxide]: CHEBI:16526; formula CO2, charge 0; SMILES O=C=O
- H(+) [hydron]: CHEBI:15378; formula H, charge 1; SMILES [H+]
Reaction SMILES (left to right): *O[C@H]1C[C@H](N2C=CC(N)=[N+](C)C2=O)O[C@@H]1COP(*)(=O)[O-].O=C([O-])CCC(=O)C(=O)[O-].O=O>>*O[C@H]1C[C@H](N2C=CC(N)=NC2=O)O[C@@H]1COP(*)(=O)[O-].[H]C([H])=O.O=C([O-])CCC(=O)[O-].O=C=O.[H+]
Status: approved, chemically balanced.

Enzymes curated in Swiss-Prot (7 proteins, 4 organisms):
- Homo sapiens (Human): ALKBH2, DNA oxidative demethylase ALKBH2 (Q6NS38; physiological direction left-to-right; experimental; PMID:12486230, PMID:16174769); ALKBH3, Alpha-ketoglutarate-dependent dioxygenase alkB homolog 3 (Q96Q83; physiological direction left-to-right; experimental; PMID:12486230, PMID:16174769, PMID:22055184)
- Mus musculus (Mouse): Alkbh2, DNA oxidative demethylase ALKBH2 (Q6P6J4; physiological direction left-to-right; experimental; PMID:16174769); Alkbh3, Alpha-ketoglutarate-dependent dioxygenase alkB homolog 3 (Q8K1E6; physiological direction left-to-right; experimental; PMID:16174769)
- Bos taurus (Bovine): ALKBH3, Alpha-ketoglutarate-dependent dioxygenase alkB homolog 3 (Q32L00; physiological direction left-to-right; by similarity); ALKBH2, DNA oxidative demethylase ALKBH2 (Q58DM4; physiological direction left-to-right; by similarity)
- Rattus norvegicus (Rat): Alkbh3, Alpha-ketoglutarate-dependent dioxygenase alkB homolog 3 (Q5XIC8; physiological direction left-to-right; by similarity)

Literature: PMID:12486230, PMID:16174769

These participants make up RHEA:70435: an N(3)-methyl-2'-deoxycytidine in single-stranded DNA + 2-oxoglutarate + O2 = a 2'-deoxycytidine in single-stranded DNA + formaldehyde + succinate + CO2 + H(+)
Gene Ontology function: GO:0035516 broad specificity oxidative DNA demethylase activity
Cross-references: EcoCyc RXN-18738; MetaCyc RXN-18738
Specific form of: a methylated nucleobase within DNA + 2-oxoglutarate + O2 = a nucleobase within DNA + formaldehyde + succinate + CO2 (RHEA:30299)
